RHEA:69328: (Z)-4-methylsulfanylbutyl-N-(sulfonatooxy)methanimidothioate = 5-(methylsulfanyl)pentanenitrile + sulfur + sulfate + H(+)

Participants:
- (Z)-4-methylsulfanylbutyl-N-(sulfonatooxy)methanimidothioate: CHEBI:183222; formula C6H12NO4S3, charge -1; SMILES CSCCCC/C([S-])=[NH+]/OS(=O)(=O)[O-]
- 5-(methylsulfanyl)pentanenitrile: CHEBI:183223; formula C6H11NS, charge 0; SMILES CSCCCCC#N
- sulfur [sulfur atom]: CHEBI:26833; formula S, charge 0; SMILES [S]
- sulfate: CHEBI:16189; formula O4S, charge -2; SMILES O=S(=O)([O-])[O-]
- H(+) [hydron]: CHEBI:15378; formula H, charge 1; SMILES [H+]
Reaction SMILES (left to right): CSCCCC/C([S-])=[NH+]/OS(=O)(=O)[O-]>>CSCCCCC#N.S.O=S(=O)([O-])[O-].[H+]
Status: approved, chemically balanced.
Cross-references: MetaCyc RXN-18223
Specific form of: a (Z)-N-(sulfonatooxy)alkanimidothioate = a nitrile + sulfur + sulfate (RHEA:59956)

Enzymes curated in Swiss-Prot (3 proteins, 3 organisms):
- Arabidopsis thaliana (Mouse-ear cress): NSP1, Thiohydroximate-O-sulfate sulfur/sulfate-lyase (nitrile-forming) NSP1 (Q9SDM9; experimental; PMID:19224919)
- Lepidium sativum (Garden cress): TFP, Phenyl-N-(sulfonatooxy)methanimidothioate sulfolyase (A1XLE2; experimental; PMID:17139450)
- Thlaspi arvense (Field penny-cress): TFP, N-(sulfonatooxy)prop-2-enimidothioate sulfolyase (G1FNI6; experimental; PMID:21783213)

Literature: PMID:11752388, PMID:15845404
